PSMA6: pathway-derived functional interactions
Reactome functional interaction network. Organism: Homo sapiens.

- PSMA6 acts on [catalysis] AMER1, ANAPC1, ANAPC10, ANAPC11, ANAPC15, ANAPC16, ANAPC2, ANAPC4, ANAPC5, ANAPC7, APC, APOBEC3G, AURKA, AURKB, AXIN1, AXIN2, BIRC2, BIRC3, BTRC, BUB1B, BUB3, CCDC22, CCND1, CCNE1, CCNE2, CD4, CD40, CD40LG, CDC16, CDC20, CDC23, CDC25A, CDC26, CDC27, CDC6, CDK1, CDK2, CDKN1A, CDKN1B, CFTR, CKS1B, COMMD1, COP1, CRY1, CRY2, CSNK1A1, CTNNB1, CUL1, CUL2, CUL3, CUL5, DVL1, DVL2, DVL3, EGLN1, EGLN3, ELOB, ELOC, EPAS1, FBXL7, FBXO5, FZR1, GLI1, GLI2, GLI3, GMNN, GPR37, GSK3B, GTSE1, HECW1, HIF1A, HIF3A, HIVEP3, HNRNPD, ITCH, KLHL12, LIMD1, LTA, LTB, LTBR, MAD2L1, MAP3K14, MAPK6, NF1, NFE2L2, NFKB1, NFKB2, NFKBIA, NFKBIB, NFKBIE, NOTCH4, NUMB, OAZ1, OAZ2, OAZ3, ODC1, ORC1, PAK2, PER1, PER2, PLK1, PRICKLE1, PRKN, PTEN, PTTG1, RB1, RBX1, REL, RELA, RELB, RNF146, ROBO3, RPS27A, RUNX2, RUNX3, SEPTIN5, SHH, SKP1, SKP2, SMURF2, SNCAIP, SPOP, SPRED1, SUFU, TH, TNF, TNFRSF11A, TNFRSF12A, TNFRSF13C, TNFRSF1B, TNFSF11, TNFSF12, TNFSF13B, TNFSF14, TNKS, TNKS2, TP53, TP73, TRAF2, TRAF3, UBA52, UBB, UBC, UBE2C, UBE2D1, UBE2E1, UBE2S, UBXN7, VHL, WWP1.
- PSMA6 acts on [catalysis] ZSWIM8.
- PSMA6 acts on and is acted on by [catalysis] SNCA.
- PSMA6 is functionally linked, without direction, to [same complex, shared input] ADRM1, NEDD8, NUB1, POMP, PSMA1, PSMA2, PSMA3, PSMA4, PSMA5, PSMA7, PSMA8, PSMB1, PSMB10, PSMB11, PSMB2, PSMB3, PSMB4, PSMB5, PSMB6, PSMB7, PSMB8, PSMB9, PSMC1, PSMC2, PSMC3, PSMC4, PSMC5, PSMC6, PSMD1, PSMD11, PSMD12, PSMD13, PSMD14, PSMD2, PSMD3, PSMD6, PSMD7, PSMD8, PSME1, PSME2, PSME3, PSME4, PSMF1, PSMG1, PSMG2, PSMG3, PSMG4, RIPPLY2, SEM1, TBX6, UBD, UCHL5, USP14.
- PSMA6 is functionally linked, without direction, to [shared input] PAAF1, PSMD10, PSMD4, PSMD5.